EC 5.4.4.5: 9,12-octadecadienoate 8-hydroperoxide 8R-isomerase

Other names: (8R,9Z,12Z)-8-hydroperoxy-9,12-octadecadienoate mutase ((5S,8R,9Z,12Z)-5,8-dihydroxy-9,12-octadecadienoate-forming)
Class: Isomerases (EC 5.-.-.-) > Intramolecular transferases (EC 5.4.-.-) > Transferring hydroxy groups (EC 5.4.4.-)
Reaction catalysed:
- (8R,9Z,12Z)-8-hydroperoxyoctadeca-9,12-dienoate = (5S,8R,9Z,12Z)-5,8-dihydroxyoctadeca-9,12-dienoate
Rhea reactions: (8R,9Z,12Z)-8-hydroperoxyoctadeca-9,12-dienoate = (5S,8R,9Z,12Z)-5,8-dihydroxyoctadeca-9,12-dienoate (RHEA:31579)
Comments:
- The bifunctional enzyme from Aspergillus nidulans uses different heme domains to catalyze two separate reactions.
- Linoleic acid is oxidized within the N-terminal heme peroxidase domain to (8R,9Z,12Z)-8-hydroperoxyoctadeca-9,12-dienoate (cf. EC 1.13.11.60), which is subsequently isomerized to (5S,8R,9Z,12Z)-5,8-dihydroxyoctadeca-9,12-dienoate within the C-terminal P450 heme thiolate domain.
Cofactors recorded on its proteins: heme b (4)

Swiss-Prot proteins (4 in 4 organisms):
- Aspergillus fumigatus (strain ATCC MYA-4609 / CBS 101355 / FGSC A1100 / Af293) (Neosartorya fumigata): ppoA (Q4WPX2)
- Aspergillus fumigatus (strain CBS 144.89 / FGSC A1163 / CEA10) (Neosartorya fumigata): ppoA (B0Y6R2)
- Aspergillus nidulans (Emericella nidulans): ppoA (Q6RET3)
- Aspergillus nidulans (strain FGSC A4 / ATCC 38163 / CBS 112.46 / NRRL 194 / M139) (Emericella nidulans): ppoA (G5EB19)
